ZNF597: innate immunity interactions
Curated in InnateDB. Organism: Homo sapiens.

- ZNF597 interacts with MPHOSPH8 (physical association). anti tag coimmunoprecipitation, epithelial cell, embryonic kidney cell line, PMID 26186194
- ZNF597 interacts with NDNL2 (physical association). anti tag coimmunoprecipitation, epithelial cell, embryonic kidney cell line, PMID 26186194
- ZNF597 interacts with NSMCE1 (physical association). anti tag coimmunoprecipitation, epithelial cell, embryonic kidney cell line, PMID 26186194
- ZNF597 interacts with NSMCE2 (physical association). anti tag coimmunoprecipitation, epithelial cell, embryonic kidney cell line, PMID 26186194
- ZNF597 interacts with NSMCE4A (physical association). anti tag coimmunoprecipitation, epithelial cell, embryonic kidney cell line, PMID 26186194
- ZNF597 interacts with PPHLN1 (physical association). anti tag coimmunoprecipitation, epithelial cell, embryonic kidney cell line, PMID 26186194
- ZNF597 interacts with SMC5 (physical association). anti tag coimmunoprecipitation, epithelial cell, embryonic kidney cell line, PMID 26186194
- ZNF597 interacts with SMC6 (physical association). anti tag coimmunoprecipitation, epithelial cell, embryonic kidney cell line, PMID 26186194